Pathway: Apoptosis - multiple species
KEGG reference pathway map04215
Class: Cellular Processes > Cell growth and death

Apoptosis is an evolutionarily conserved process used by multicellular organisms to developmentally regulate cell number or to eliminate cells that are potentially detrimental to the organism. The major players are caspases, caspase inhibitors, members of the Bcl-2 family of pro- and anti-apoptotic proteins and adaptors of the Ced-4/APAF-1 type. Mammals, by comparison with Caenorhabditis and Drosophila, exhibit highly complex extrinsic and intrinsic pathways for apoptosis induction. However, recent analyses of whole genome sequences from cnidarians (e.g. Hydra) suggest that the caspase and Bcl-2 families were already highly complex in cnidarians and that Caenorhabditis and Drosophila lost many of the genes involved in apoptosis.

Interactions and regulation
  TNFRSF1A activates FADD.
  FADD activates CASP8.
  CASP8 activates CASP7.
  BID group (BID, BCL2L11, PMAIP1, BBC3) inhibits BCL2/BCL2L1.
  BCL2/BCL2L1 inhibits BAX and BAK.
  DIABLO inhibits BIRC2_3/XIAP/BIRC5.
  BIRC2_3/XIAP/BIRC5 inhibits CASP9, CASP7 and CASP3.
  CASP9 activates CASP7 and CASP3.
  HTRA2 inhibits BIRC2_3/XIAP/BIRC5.
  SEPT4 inhibits BIRC2_3/XIAP/BIRC5.
  CYC activates APAF1.
  APAF1 activates CASP9.
  WGN indirectly activates JNK.
  JNK indirectly activates APAF1.
  APAF1 activates DRONC.
  DRONC activates CASP7 and DCP1.
  BOK inhibits BUFFY.
  BUFFY indirectly inhibits APAF1.
  GRIM inhibits BIRC7_8.
  BIRC7_8 inhibits CASP7 and DCP1.
  BIRC7_8 inhibits DRONC by ubiquitination.
  RPR inhibits BIRC7_8.
  HID inhibits BIRC7_8.
  EGL1 inhibits CED-9.
  CED-9 inhibits CED-4.
  CED-4 activates CED-3.
  BIRC5 inhibits CED-4.
  NGFR activates FADD.
  BCL2L1 inhibits BAK.

Orthologs on the map
  apoptotic protease-activating factor (APAF1, K02084): human APAF1
  apoptosis regulator BAX (BAX, K02159): human BAX
  apoptosis regulator Bcl-2 (BCL2, K02161): human BCL2
  caspase 3 (CASP3, K02187) [EC 3.4.22.56]: human CASP3
  FAS-associated death domain protein (FADD, K02373): human FADD
  Bcl-2-related ovarian killer protein (BOK, K02561): human BOK
  tumor necrosis factor receptor superfamily member 16 (NGFR, TNFRSF16, K02583): human NGFR
  tumor necrosis factor receptor superfamily member 1A (TNFRSF1A, TNFR1, K03158): human TNFRSF1A
  caspase 7 (CASP7, K04397) [EC 3.4.22.60]: human CASP7
  caspase 8 (CASP8, K04398) [EC 3.4.22.61]: human CASP8
  caspase 9 (CASP9, K04399) [EC 3.4.22.62]: human CASP9
  mitogen-activated protein kinase 8/9/10 (c-Jun N-terminal kinase) (JNK, K04440) [EC 2.7.11.24]: human MAPK8, MAPK9, MAPK10
  caspase 3A (CASP3A, K04489) [EC 3.4.22.-]
  Bcl-2-like 1 (apoptosis regulator Bcl-X) (BCL2L1, bcl-xL, K04570): human BCL2L1
  E3 ubiquitin-protein ligase XIAP (XIAP, BIRC4, K04725) [EC 2.3.2.27]: human XIAP
  BH3 interacting domain death agonist (BID, K04726): human BID
  beclin (BECN, VPS30, K08334): human BECN2, BECN1; budding yeast VPS30
  HtrA serine peptidase 2 (HTRA2, PRSS25, K08669) [EC 3.4.21.108]: human HTRA2
  baculoviral IAP repeat-containing protein 5 (BIRC5, K08731): human BIRC5
  cytochrome c (CYC, K08738): human CYCS; budding yeast CYC7, CYC1
  phorbol-12-myristate-13-acetate-induced protein 1 (PMAIP1, NOXA, K10131): human PMAIP1
  Bcl-2-binding component 3 (BBC3, PUMA, K10132): human BBC3
  diablo (DIABLO, SMAC, K10522): human DIABLO
  baculoviral IAP repeat-containing protein 6 (apollon) (BIRC6, BRUCE, K10586) [EC 2.3.2.23]: human BIRC6
  Bcl-2 homologous antagonist/killer (BAK, BAK1, K14021): human BAK1
  baculoviral IAP repeat-containing protein 2/3 (BIRC2_3, K16060): human BIRC2, BIRC3
  baculoviral IAP repeat-containing protein 7/8 (BIRC7_8, K16061): human BIRC8, BIRC7
  Bcl-2-like protein 11 (BCL2L11, BIM, K16341): human BCL2L11
  wengen (WGN, K16679)
  septin 4 (SEPT4, K16943): human SEPTIN4
  death caspase-1 (DCP1, K20008) [EC 3.4.22.-]
  caspase Dronc (DRONC, K20009) [EC 3.4.22.-]
  cell death protein rpr (RPR, K20014)
  cell death protein hid (HID, K20016)
  Bcl-2 family protein (BUFFY, K20017)
  cell death protein Grim (GRIM, K20018)
  cell death protein 9 (CED-9, K20094)
  programmed cell death activator egl-1 EGL-1 (EGL1, K20104)
  cell death protein 4 (CED-4, K20105)
  cell death protein 3 (CED-3, K20106)

Related pathways
  Apoptosis (map04210)
  Apoptosis - fly (map04214)

Cross-references
  GO: 0006915

References
  Fuchs Y and Steller H. Live to die another way: modes of programmed cell death and the signals emanating from dying cells. Nat Rev Mol Cell Biol 16:329-44 (2015) doi:10.1038/nrm3999
  Kumar S and Cakouros D. Transcriptional control of the core cell-death machinery. Trends Biochem Sci 29:193-9 (2004) doi:10.1016/j.tibs.2004.02.001
  Bergmann A and Steller H. Apoptosis, stem cells, and tissue regeneration. Sci Signal 3:re8 (2010) doi:10.1126/scisignal.3145re8
  Zmasek CM and Godzik A. Evolution of the animal apoptosis network. Cold Spring Harb Perspect Biol 5:a008649 (2013) doi:10.1101/cshperspect.a008649
  Twomey C and McCarthy JV. Pathways of apoptosis and importance in development. J Cell Mol Med 9:345-59 (2005) doi:10.1111/j.1582-4934.2005.tb00360.x
  Nicholson DW. Caspase structure, proteolytic substrates, and function during apoptotic cell death. Cell Death Differ 6:1028-42 (1999) doi:10.1038/sj.cdd.4400598
  Wang C and Youle RJ. The role of mitochondria in apoptosis*. Annu Rev Genet 43:95-118 (2009) doi:10.1146/annurev-genet-102108-134850
  Choi D and Woo M. Executioners of apoptosis in pancreatic {beta}-cells: not just for cell death. Am J Physiol Endocrinol Metab 298:E735-41 (2010) doi:10.1152/ajpendo.00696.2009
  Joza N et al. Genetic analysis of the mammalian cell death machinery. Trends Genet 18:142-9 (2002) doi:10.1016/S0168-9525(01)02618-X
  Yan N et al. Molecular mechanisms of DrICE inhibition by DIAP1 and removal of inhibition by Reaper, Hid and Grim. Nat Struct Mol Biol 11:420-8 (2004) doi:10.1038/nsmb764
  Reiter S et al. Hydra, a versatile model to study the homeostatic and developmental functions of cell death. Int J Dev Biol 56:593-604 (2012) doi:10.1387/ijdb.123499sr
  Lasi M et al. The molecular cell death machinery in the simple cnidarian Hydra includes an expanded caspase family and pro- and anti-apoptotic Bcl-2 proteins. Cell Res 20:812-25 (2010) doi:10.1038/cr.2010.66
  Lasi M et al. Apoptosis in pre-Bilaterians: Hydra as a model. Apoptosis 15:269-78 (2010) doi:10.1007/s10495-009-0442-7
  Romero A et al. The complexity of apoptotic cell death in mollusks: An update. Fish Shellfish Immunol 46:79-87 (2015) doi:10.1016/j.fsi.2015.03.038
  Potts MB and Cameron S. Cell lineage and cell death: Caenorhabditis elegans and cancer research. Nat Rev Cancer 11:50-8 (2011) doi:10.1038/nrc2984
  Lee EF et al. Apoptosis in schistosomes: toward novel targets for the treatment of schistosomiasis. Trends Parasitol 30:75-84 (2014) doi:10.1016/j.pt.2013.12.005
  PubMed ids linked to this entry: 10578171, 11858838, 15082313, 15107838, 15963254, 19659442, 20028968, 20041301, 20479784, 20978240, 21150934, 22689371, 23457257, 24393571, 25862972, 25991373
